Organism: Escherichia coli K-12
Assembly: Heterononamer

Components:
- dnaG (DNA primase, UniProt P0ABS5), 3 copies
- dnaB (Replicative DNA helicase DnaB, UniProt P0ACB0), 6 copies

EC: 3.6.4.12
Rhea reactions: RHEA:13065
Evidence: physical interaction evidence used in manual assertion (ECO:0000353); intact:EBI-6502319
References: PMID 17947583, PMID 6323419, PMID 8702920, PMID 21856207

Complex: DnaB-DnaG primase-helicase complex
Complex Portal accession: CPX-1933
Also called: primosome; core primosome

Involved in the synthesis of RNA primer sequences used in DNA replication. dnaG binding to dnaB displaces dnaC from dnaB (CPX-1934), activates the helicase and transposition activity of dnaB and thereby moves replication from the initiation to the priming phase. The interaction of the dnaB helicase and dnaG primase at the replication folk stimulates each others activities: As the helicase unwinds the parental DNA, the primase synthesises Okasaki RNA primers. Finally, DNA Polymerase III holoenzyme docks onto the primer-ssDNA duplex and initiates DNA synthesis.

Properties: MW = 515 +/- 25 kD by molecular sieving (calculated MW=505kD)

Gene Ontology: replisome (GO:0030894); DNA-directed RNA polymerase activity (GO:0003899); DnaB-DnaG complex (GO:1990156); single-stranded DNA binding (GO:0003697); ATP binding (GO:0005524); DNA helicase activity (GO:0003678); ATPase activity (GO:0016887); DNA replication, synthesis of RNA primer (GO:0006269)